Estradiol 17-beta-dehydrogenase 12 (gene HSD17B12, UniProt Q5E9H7, BMDBP00927)

Organism: Bos taurus
Type: enzyme
EC: 1.1.1.330, 1.1.1.62
General function: Involved in binding
Specific function: Catalyzes the second of the four reactions of the long-chain fatty acids elongation cycle. This endoplasmic reticulum-bound enzymatic process, allows the addition of two carbons to the chain of long- and very long-chain fatty acids/VLCFAs per cycle. This enzyme has a 3-ketoacyl-CoA reductase activity, reducing 3-ketoacyl-CoA to 3-hydroxyacyl-CoA, within each cycle of fatty acid elongation. Thereby, it may participate in the production of VLCFAs of different chain lengths that are involved in multiple biological processes as precursors of membrane lipids and lipid mediators. May also catalyze the transformation of estrone (E1) into estradiol (E2) and play a role in estrogen formation.

Associated metabolites
Estrone; Estradiol; NADP; NAD; Estrone sulfate; 17beta-Estradiol 3-sulfate

Pathways
Androgen and Estrogen Metabolism (SMP0087251); Androstenedione Metabolism (SMP0087271); Estrogen biosynthesis; Fatty Acid Biosynthesis (SMP0087257); Lipid metabolism; Steroid Biosynthesis (SMP0087233)